Possible Mus musculus genes, matched automatically to the figure's text: Il1, act, Apoe

Caption: Pathogenic pathway leading to Alzheimer's disease.
Paper: α-1-Antichymotrypsin Promotes β-Sheet Amyloid Plaque Deposition in a Transgenic Mouse Model of Alzheimer's Disease. Lars N. G. Nilsson, et al. J Neurosci. 2001 Mar 1;21(5):1444-1451. PMC6762932, F6
Pathway figure: Pathogenic pathway leading to Alzheimer's disease
